# ZBTB17
Type: protein
Organism: Homo sapiens
Identifier: Q13105
Protein name: Zinc finger and BTB domain-containing protein 17

Curated causal relations that act on it:
1. HCFC1 (Host cell factor 1) down-regulates the activity of ZBTB17 by binding.
  Evidence (PMID 12244100; Chlorocebus aethiops, COS-1 cell): We show here that HCF-1 directly binds to the Myc-interacting protein Miz-1. HCF-1 Represses Gal4-Miz-1-mediated Transcriptional Activation
2. HUWE1 (E3 ubiquitin-protein ligase HUWE1) destabilizes ZBTB17 by ubiquitination.
  Evidence (PMID 26212014; Homo sapiens): Previously, we reported that K48 linked polyubiquitination of Miz1 by Mule triggers its proteasomal degradation, thereby relieving Miz1 suppression on TNF induced JNK activation and apoptosis.